MNXR123150: RXN0-2625.c

Reaction: a mismatched DNA base pair = a properly matched DNA base pair
Not balanced or not checked.

The same reaction in each source database:
- ModelSEED rxn26024 (RXN0-2625.c): a mismatched DNA base pair = a properly matched DNA base pair
